Pathway figure: Schematic illustrating the potential role of integrin B3 (ITGB3) in ROS-induced migration and invasion of colorectal cancer cells
Paper: Proteomics Identification of ITGB3 as a Key Regulator in Reactive Oxygen Species-induced Migration and Invasion of Colorectal Cancer Cells. Yunlong Lei, et al. Mol Cell Proteomics. 2011 Oct;10(10):M110.005397. PMC3205852, F10
Automatic matches of the figure's words to Homo sapiens gene names (unchecked): SRC, GRB2, SOD1, STMN1

Caption: Schematic illustrating the potential role of integrin β3 (ITGB3) in ROS-induced migration and invasion of colorectal cancer cells. The accumulation of ROS could up-regulate the expression integrin β3, which may alter the expression of the αvβ3 integrin heterodimers. This change may increase the activity of proliferation, migration, and invasion of colorectal cancer cells directly or by activating the downstream targets such as STMN1 through PI3K or MAPK pathways. Integrin signaling is predominantly initiated through the recruitment of focal adhesion complexes, which are composed of integrins, Src-family kinases (SFKs), and focal adhesion kinase. SOD-1 is an antioxidase that can reduce the accumulation of ROS. GRB2 is an important adaptor protein in integrin signaling. DJ-1 is a suppressor of PTEN, which antagonizes PI3K-Akt pathway. ECM, extracellular matrix.
